15,16-epoxyoctadeca-9,12-dienoate (cpd23731) in ModelSEED biochemistry

formula C18H29O3, charge -1, mass 294.0; SMILES CCC1OC1C/C=C\C/C=C\CCCCCCCC(=O)[O-]; InChIKey HKSDVVJONLXYKL-OHPMOLHNSA-M

Synonyms: (9Z,12Z)-15,16-epoxyoctadeca-9,12-dienoate; (9Z,12Z)-15,16-epoxyoctadeca-9,12-dienoic acid; (9Z,12Z)-15,16-epoxyoctadecadienoate; 15,16-epoxyoctadeca-9,12-dienoic acid

MetaCyc CPD-13091

Formed in:
- 2 NADPH + O2 + Linolenate => H2O + 2 NADP + 15,16-epoxyoctadeca-9,12-dienoate (rxn22458)
- O2 + Linolenate + Reduced flavin <=> H2O + H+ + Flavin + 15,16-epoxyoctadeca-9,12-dienoate (rxn46363)
Consumed in:
- H2O + 15,16-epoxyoctadeca-9,12-dienoate <=> 15,16-dihydroxyoctadeca-9,12-dienoate (rxn22460)